Imiloxan hydrochloride (USAN)
KEGG drug D04514

Properties
Formula: C14H16N2O2. HCl
Exact mass: 280.0979
Mol weight: 280.75

Efficacy
Antidepressant

Targets
ADRA2B

Pathways of the targets
Neuroactive ligand-receptor interaction (hsa04080)

Class
Cardiovascular agent
DG01466  Adrenergic receptor antagonist
DG01465  alpha-Adrenergic receptor antagonist
DG01460  alpha2-Adrenergic receptor antagonist

Classification
Drug groups > Cardiovascular agent > DG01466  Adrenergic receptor antagonist > DG01465  alpha-Adrenergic receptor antagonist > DG01460  alpha2-Adrenergic receptor antagonist
Target-based classification of drugs > G Protein-coupled receptors > Rhodopsin family > Adrenaline > ADRA2B

Cross-references
CAS: 86710-23-8
PubChem: 47206362
LigandBox: D04514
